Curated chemical-gene interactions, Comparative Toxicogenomics Database (part 3 of 6)
Organism: Rattus norvegicus

- [the compound co-treated with [Testosterone co-treated with Estradiol]] results in decreased expression of FNDC5 mRNA (PMID 32741896)
- [the compound co-treated with [Testosterone co-treated with Estradiol]] results in increased expression of FNDC9 mRNA (PMID 32741896)
- [the compound co-treated with [Testosterone co-treated with Estradiol]] results in increased expression of FOLR2 mRNA (PMID 32741896)
- [the compound co-treated with [Testosterone co-treated with Estradiol]] results in increased expression of FOSL2 mRNA (PMID 32741896)
- [the compound co-treated with [Testosterone co-treated with Estradiol]] results in increased expression of FOXQ1 mRNA (PMID 32741896)
- [the compound co-treated with [Testosterone co-treated with Estradiol]] results in decreased expression of FSBP mRNA (PMID 32741896)
- [the compound co-treated with [Testosterone co-treated with Estradiol]] results in increased expression of FSCN1 mRNA (PMID 32741896)
- Quercetin inhibits the reaction [the compound results in decreased secretion of FSHB protein] (PMID 24316378)
- [the compound co-treated with [Testosterone co-treated with Estradiol]] results in increased expression of FXYD3 mRNA (PMID 32741896)
- [the compound co-treated with [Testosterone co-treated with Estradiol]] results in increased expression of FYB1 mRNA (PMID 32741896)
- [the compound co-treated with [Testosterone co-treated with Estradiol]] results in increased expression of FYN mRNA (PMID 32741896)
- [the compound co-treated with [Testosterone co-treated with Estradiol]] results in increased expression of G0S2 mRNA (PMID 32741896)
- [the compound co-treated with [Testosterone co-treated with Estradiol]] results in increased expression of GABRA1 mRNA (PMID 32741896)
- [Progesterone co-treated with the compound] results in decreased expression of GABRA4 mRNA (PMID 19394921)
- [the compound co-treated with [Testosterone co-treated with Estradiol]] results in increased expression of GALNT14 mRNA (PMID 32741896)
- [the compound co-treated with [Testosterone co-treated with Estradiol]] results in increased expression of GALR3 mRNA (PMID 32741896)
- [the compound co-treated with [Testosterone co-treated with Estradiol]] results in increased expression of GAS7 mRNA (PMID 32741896)
- [the compound co-treated with [Testosterone co-treated with Estradiol]] results in increased expression of GBP1 mRNA (PMID 32741896)
- [the compound co-treated with [Testosterone co-treated with Estradiol]] results in increased expression of GBP4 mRNA (PMID 32741896)
- [the compound co-treated with [Testosterone co-treated with Estradiol]] results in increased expression of GBP6 mRNA (PMID 32741896)
- [the compound co-treated with [Testosterone co-treated with Estradiol]] results in increased expression of GCH1 mRNA (PMID 32741896)
- [the compound co-treated with [Testosterone co-treated with Estradiol]] results in increased expression of GCNT1 mRNA (PMID 32741896)
- [the compound co-treated with [Testosterone co-treated with Estradiol]] results in increased expression of GCSAM mRNA (PMID 32741896)
- [the compound co-treated with [Testosterone co-treated with Estradiol]] results in increased expression of GDA mRNA (PMID 32741896)
- [the compound co-treated with [Testosterone co-treated with Estradiol]] results in increased expression of GFI1 mRNA (PMID 32741896)
- [the compound co-treated with [Testosterone co-treated with Estradiol]] results in increased expression of GIMAP6 mRNA (PMID 32741896)
- [the compound co-treated with [Testosterone co-treated with Estradiol]] results in increased expression of GIMAP7 mRNA (PMID 32741896)
- [the compound co-treated with [Testosterone co-treated with Estradiol]] results in increased expression of GJB2 mRNA (PMID 32741896)
- [the compound co-treated with [Testosterone co-treated with Estradiol]] results in decreased expression of GK5 mRNA (PMID 32741896)
- [the compound co-treated with [Testosterone co-treated with Estradiol]] results in decreased expression of GLB1L3 mRNA (PMID 32741896)
- [the compound co-treated with [Testosterone co-treated with Estradiol]] results in increased expression of GLI2 mRNA (PMID 32741896)
- [the compound co-treated with [Testosterone co-treated with Estradiol]] results in increased expression of GLIPR1 mRNA (PMID 32741896)
- [the compound co-treated with [Testosterone co-treated with Estradiol]] results in increased expression of GLRX mRNA (PMID 32741896)
- [the compound co-treated with [Testosterone co-treated with Estradiol]] results in decreased expression of GLT1D1 mRNA (PMID 32741896)
- [the compound co-treated with [Testosterone co-treated with Estradiol]] results in increased expression of GMFG mRNA (PMID 32741896)
- [the compound co-treated with [Testosterone co-treated with Estradiol]] results in increased expression of GNA15 mRNA (PMID 32741896)
- [the compound co-treated with [Testosterone co-treated with Estradiol]] results in decreased expression of GNAT2 mRNA (PMID 32741896)
- [the compound co-treated with [Testosterone co-treated with Estradiol]] results in increased expression of GNGT2 mRNA (PMID 32741896)
- [the compound co-treated with GNRH1 protein] results in increased secretion of LH protein (PMID 19574278)
- [the compound co-treated with [Testosterone co-treated with Estradiol]] results in increased expression of GP2 mRNA (PMID 32741896)
- [the compound co-treated with [Testosterone co-treated with Estradiol]] results in increased expression of GP6 mRNA (PMID 32741896)
- [the compound co-treated with [Testosterone co-treated with Estradiol]] results in increased expression of GPAT3 mRNA (PMID 32741896)
- [the compound co-treated with [Testosterone co-treated with Estradiol]] results in decreased expression of GPC5 mRNA (PMID 32741896)
- [the compound co-treated with [Testosterone co-treated with Estradiol]] results in increased expression of GPR176 mRNA (PMID 32741896)
- [the compound co-treated with [Testosterone co-treated with Estradiol]] results in increased expression of GPR31 mRNA (PMID 32741896)
- [the compound co-treated with [Testosterone co-treated with Estradiol]] results in increased expression of GPR34 mRNA (PMID 32741896)
- [the compound co-treated with [Testosterone co-treated with Estradiol]] results in increased expression of GPR35 mRNA (PMID 32741896)
- [the compound co-treated with [Testosterone co-treated with Estradiol]] results in increased expression of GPR68 mRNA (PMID 32741896)
- [the compound co-treated with [Testosterone co-treated with Estradiol]] results in increased expression of GPR84 mRNA (PMID 32741896)
- [the compound co-treated with [Testosterone co-treated with Estradiol]] results in increased expression of GPR87 mRNA (PMID 32741896)
- [the compound co-treated with [Testosterone co-treated with Estradiol]] results in increased expression of GPRC5A mRNA (PMID 32741896)
- Quercetin inhibits the reaction [the compound results in decreased expression of GPX1 mRNA] (PMID 24316378)
- [the compound co-treated with [Testosterone co-treated with Estradiol]] results in increased expression of GPX2 mRNA (PMID 32741896)
- [the compound co-treated with [Testosterone co-treated with Estradiol]] results in increased expression of GRAP mRNA (PMID 32741896)
- [the compound co-treated with [Testosterone co-treated with Estradiol]] results in increased expression of GREB1 mRNA (PMID 32741896)
- Fulvestrant inhibits the reaction [the compound results in increased phosphorylation of GRIN1 protein] (PMID 21763338)
- U 0126 inhibits the reaction [the compound results in increased phosphorylation of GRIN1 protein] (PMID 21763338)
- Fulvestrant inhibits the reaction [the compound results in increased phosphorylation of GRIN2B protein] (PMID 21763338)
- U 0126 inhibits the reaction [the compound results in increased phosphorylation of GRIN2B protein] (PMID 21763338)
- [the compound co-treated with [Testosterone co-treated with Estradiol]] results in increased expression of GSAP mRNA (PMID 32741896)
- [the compound co-treated with [Testosterone co-treated with Estradiol]] results in increased expression of GSC mRNA (PMID 32741896)
- [the compound co-treated with [Testosterone co-treated with Estradiol]] results in decreased expression of GSTA3L1 mRNA (PMID 32741896)
- [the compound co-treated with [Testosterone co-treated with Estradiol]] results in increased expression of GXYLT2 mRNA (PMID 32741896)
- [the compound co-treated with [Testosterone co-treated with Estradiol]] results in increased expression of GZMB mRNA (PMID 32741896)
- [the compound co-treated with [Testosterone co-treated with Estradiol]] results in increased expression of GZMM mRNA (PMID 32741896)
- [the compound co-treated with [Testosterone co-treated with Estradiol]] results in increased expression of HCK mRNA (PMID 32741896)
- [the compound co-treated with [Testosterone co-treated with Estradiol]] results in increased expression of HCST mRNA (PMID 32741896)
- [the compound co-treated with [Testosterone co-treated with Estradiol]] results in increased expression of HDAC9 mRNA (PMID 32741896)
- [the compound co-treated with [Testosterone co-treated with Estradiol]] results in increased expression of HELZ2 mRNA (PMID 32741896)
- [the compound co-treated with [Testosterone co-treated with Estradiol]] results in increased expression of HERC6 mRNA (PMID 32741896)
- [the compound co-treated with [Testosterone co-treated with Estradiol]] results in increased expression of HEYL mRNA (PMID 32741896)
- [the compound co-treated with [Testosterone co-treated with Estradiol]] results in increased expression of HIP1 mRNA (PMID 32741896)
- [the compound co-treated with [Testosterone co-treated with Estradiol]] results in increased expression of HK3 mRNA (PMID 32741896)
- [the compound co-treated with [Testosterone co-treated with Estradiol]] results in increased expression of HMOX1 mRNA (PMID 32741896)
- [the compound co-treated with [Testosterone co-treated with Estradiol]] results in increased expression of HROB mRNA (PMID 32741896)
- [the compound co-treated with [Testosterone co-treated with Estradiol]] results in increased expression of HSD11B2 mRNA (PMID 32741896)
- [the compound co-treated with [Testosterone co-treated with Estradiol]] results in increased expression of HSH2D mRNA (PMID 32741896)
- [the compound co-treated with Progesterone] results in increased expression of HSPA8 mRNA (PMID 9990085)
- Progesterone promotes the reaction [the compound results in increased expression of HSPA8 mRNA] (PMID 9990085)
- Raloxifene Hydrochloride inhibits the reaction [the compound results in increased expression of HTR2A mRNA] (PMID 17398000)
- Raloxifene Hydrochloride inhibits the reaction [the compound results in increased expression of HTR2A protein] (PMID 17398000)
- [the compound co-treated with [Testosterone co-treated with Estradiol]] results in decreased expression of HTR2C mRNA (PMID 32741896)
- [the compound co-treated with [Testosterone co-treated with Estradiol]] results in increased expression of HVCN1 mRNA (PMID 32741896)
- [the compound co-treated with [Testosterone co-treated with Estradiol]] results in increased expression of ICAM2 mRNA (PMID 32741896)
- [the compound co-treated with [Testosterone co-treated with Estradiol]] results in increased expression of ICAM5 mRNA (PMID 32741896)
- [the compound co-treated with [Testosterone co-treated with Estradiol]] results in increased expression of ICOS mRNA (PMID 32741896)
- [the compound co-treated with [Testosterone co-treated with Estradiol]] results in increased expression of IER5 mRNA (PMID 32741896)
- [the compound co-treated with [Testosterone co-treated with Estradiol]] results in increased expression of IFI214 mRNA (PMID 32741896)
- [the compound co-treated with [Testosterone co-treated with Estradiol]] results in increased expression of IFI27L2B mRNA (PMID 32741896)
- [the compound co-treated with [Testosterone co-treated with Estradiol]] results in increased expression of IFI44 mRNA (PMID 32741896)
- [the compound co-treated with [Testosterone co-treated with Estradiol]] results in increased expression of IFI44L mRNA (PMID 32741896)
- [the compound co-treated with [Testosterone co-treated with Estradiol]] results in increased expression of IFI47 mRNA (PMID 32741896)
- [the compound co-treated with [Testosterone co-treated with Estradiol]] results in increased expression of IFIT1BL mRNA (PMID 32741896)
- [the compound co-treated with [Testosterone co-treated with Estradiol]] results in increased expression of IFIT3 mRNA (PMID 32741896)
- [the compound co-treated with [Testosterone co-treated with Estradiol]] results in increased expression of IFITM1 mRNA (PMID 32741896)
- [the compound co-treated with [Testosterone co-treated with Estradiol]] results in increased expression of IGH-6 mRNA (PMID 32741896)
- [the compound co-treated with [Testosterone co-treated with Estradiol]] results in increased expression of IGHA mRNA (PMID 32741896)
- [the compound co-treated with [Testosterone co-treated with Estradiol]] results in increased expression of IGKV2-112L2 mRNA (PMID 32741896)
- [the compound co-treated with [Testosterone co-treated with Estradiol]] results in increased expression of IGKV28 mRNA (PMID 32741896)
- [the compound co-treated with [Testosterone co-treated with Estradiol]] results in increased expression of IGKVL15 mRNA (PMID 32741896)
- [the compound co-treated with [Testosterone co-treated with Estradiol]] results in increased expression of IGLL1 mRNA (PMID 32741896)
- [the compound co-treated with [Testosterone co-treated with Estradiol]] results in increased expression of IGSF10 mRNA (PMID 32741896)
- [the compound co-treated with [Testosterone co-treated with Estradiol]] results in increased expression of IGSF6 mRNA (PMID 32741896)
- [the compound co-treated with [Testosterone co-treated with Estradiol]] results in increased expression of IGSF7L1 mRNA (PMID 32741896)
- [the compound co-treated with [Testosterone co-treated with Estradiol]] results in increased expression of IGTP mRNA (PMID 32741896)
- [the compound co-treated with [Testosterone co-treated with Estradiol]] results in increased expression of IKZF1 mRNA (PMID 32741896)
- [the compound co-treated with [Testosterone co-treated with Estradiol]] results in increased expression of IL10 mRNA (PMID 32741896)
- [the compound co-treated with [Testosterone co-treated with Estradiol]] results in increased expression of IL10RA mRNA (PMID 32741896)
- [Dietary Fats co-treated with the compound] results in increased expression of IL18 mRNA (PMID 39368565)
- [the compound co-treated with [Testosterone co-treated with Estradiol]] results in increased expression of IL1A mRNA (PMID 32741896)
- [Dietary Fats co-treated with the compound] results in increased expression of IL1B mRNA (PMID 39368565)
- [the compound co-treated with [Testosterone co-treated with Estradiol]] results in increased expression of IL1B mRNA (PMID 32741896)
- methyl palmitate inhibits the reaction [the compound results in increased expression of IL1B protein] (PMID 32967526)
- [the compound co-treated with [Testosterone co-treated with Estradiol]] results in increased expression of IL1R2 mRNA (PMID 32741896)
- [the compound co-treated with [Testosterone co-treated with Estradiol]] results in increased expression of IL1RN mRNA (PMID 32741896)
- [the compound co-treated with [Testosterone co-treated with Estradiol]] results in increased expression of IL21R mRNA (PMID 32741896)
- [the compound co-treated with [Testosterone co-treated with Estradiol]] results in increased expression of IL27RA mRNA (PMID 32741896)
- [the compound co-treated with [Testosterone co-treated with Estradiol]] results in increased expression of IL2RA mRNA (PMID 32741896)
- [the compound co-treated with [Testosterone co-treated with Estradiol]] results in increased expression of IL36B mRNA (PMID 32741896)
- [Dietary Fats co-treated with the compound] results in increased expression of IL6 mRNA (PMID 39368565)
- [the compound co-treated with [Testosterone co-treated with Estradiol]] results in increased expression of IL7R mRNA (PMID 32741896)
- [the compound co-treated with [Testosterone co-treated with Estradiol]] results in increased expression of INHBB mRNA (PMID 32741896)
- [the compound co-treated with [Testosterone co-treated with Estradiol]] results in increased expression of INPP5D mRNA (PMID 32741896)
- [the compound co-treated with [Testosterone co-treated with Estradiol]] results in increased expression of IRAG2 mRNA (PMID 32741896)
- [the compound co-treated with [Testosterone co-treated with Estradiol]] results in decreased expression of IRAK1BP1 mRNA (PMID 32741896)
- [the compound co-treated with [Testosterone co-treated with Estradiol]] results in increased expression of IRAK3 mRNA (PMID 32741896)
- [the compound co-treated with [Testosterone co-treated with Estradiol]] results in increased expression of IRF4 mRNA (PMID 32741896)
- [the compound co-treated with [Testosterone co-treated with Estradiol]] results in increased expression of IRF7 mRNA (PMID 32741896)
- [the compound co-treated with [Testosterone co-treated with Estradiol]] results in increased expression of IRGM mRNA (PMID 32741896)
- [the compound co-treated with [Testosterone co-treated with Estradiol]] results in increased expression of IRGM2 mRNA (PMID 32741896)
- [the compound co-treated with [Testosterone co-treated with Estradiol]] results in increased expression of ISG15 mRNA (PMID 32741896)
- [the compound co-treated with [Testosterone co-treated with Estradiol]] results in increased expression of ITGA4 mRNA (PMID 32741896)
- [the compound co-treated with [Testosterone co-treated with Estradiol]] results in increased expression of ITGA8 mRNA (PMID 32741896)
- [the compound co-treated with [Testosterone co-treated with Estradiol]] results in increased expression of ITGAM mRNA (PMID 32741896)
- [the compound co-treated with [Testosterone co-treated with Estradiol]] results in increased expression of ITGAX mRNA (PMID 32741896)
- [the compound co-treated with [Testosterone co-treated with Estradiol]] results in increased expression of ITGB2 mRNA (PMID 32741896)
- [the compound co-treated with [Testosterone co-treated with Estradiol]] results in increased expression of ITGB7 mRNA (PMID 32741896)
- [the compound co-treated with [Testosterone co-treated with Estradiol]] results in increased expression of IZUMO1R mRNA (PMID 32741896)
- [the compound co-treated with [Testosterone co-treated with Estradiol]] results in increased expression of JCHAIN mRNA (PMID 32741896)
- [the compound co-treated with [Testosterone co-treated with Estradiol]] results in decreased expression of KATNAL2 mRNA (PMID 32741896)
- [the compound co-treated with [Testosterone co-treated with Estradiol]] results in increased expression of KCND1 mRNA (PMID 32741896)
- [the compound co-treated with [Testosterone co-treated with Estradiol]] results in increased expression of KCNK7 mRNA (PMID 32741896)
- [the compound co-treated with [Testosterone co-treated with Estradiol]] results in increased expression of KCNQ1 mRNA (PMID 32741896)
- [the compound co-treated with [Testosterone co-treated with Estradiol]] results in increased expression of KCNT1 mRNA (PMID 32741896)
- [the compound co-treated with [Testosterone co-treated with Estradiol]] results in increased expression of KIF18B mRNA (PMID 32741896)
- [the compound co-treated with [Testosterone co-treated with Estradiol]] results in increased expression of KIF20A mRNA (PMID 32741896)
- [the compound co-treated with [Testosterone co-treated with Estradiol]] results in decreased expression of KIF6 mRNA (PMID 32741896)
- [the compound co-treated with [Testosterone co-treated with Estradiol]] results in decreased expression of KLHL12 mRNA (PMID 32741896)
- [the compound co-treated with [Testosterone co-treated with Estradiol]] results in increased expression of KLHL3 mRNA (PMID 32741896)
- [the compound co-treated with [Testosterone co-treated with Estradiol]] results in increased expression of KLHL6 mRNA (PMID 32741896)
- [the compound co-treated with [Testosterone co-treated with Estradiol]] results in increased expression of KLRA1 mRNA (PMID 32741896)
- [the compound co-treated with [Testosterone co-treated with Estradiol]] results in increased expression of KLRA17 mRNA (PMID 32741896)
- [the compound co-treated with [Testosterone co-treated with Estradiol]] results in increased expression of KLRA2 mRNA (PMID 32741896)
- [the compound co-treated with [Testosterone co-treated with Estradiol]] results in increased expression of KLRA22 mRNA (PMID 32741896)
- [the compound co-treated with [Testosterone co-treated with Estradiol]] results in increased expression of KLRC1 mRNA (PMID 32741896)
- [the compound co-treated with [Testosterone co-treated with Estradiol]] results in increased expression of KLRC2 mRNA (PMID 32741896)
- [the compound co-treated with [Testosterone co-treated with Estradiol]] results in increased expression of KLRC3 mRNA (PMID 32741896)
- [the compound co-treated with [Testosterone co-treated with Estradiol]] results in increased expression of KLRD1 mRNA (PMID 32741896)
- [the compound co-treated with [Testosterone co-treated with Estradiol]] results in increased expression of KLRE1 mRNA (PMID 32741896)
- [the compound co-treated with [Testosterone co-treated with Estradiol]] results in increased expression of KLRI1 mRNA (PMID 32741896)
- [the compound co-treated with [Testosterone co-treated with Estradiol]] results in increased expression of KLRI2 mRNA (PMID 32741896)
- [the compound co-treated with [Testosterone co-treated with Estradiol]] results in increased expression of KMO mRNA (PMID 32741896)
- [the compound co-treated with [Testosterone co-treated with Estradiol]] results in increased expression of KNG1 mRNA (PMID 32741896)
- [the compound co-treated with [Testosterone co-treated with Estradiol]] results in increased expression of KNG2L1 mRNA (PMID 32741896)
- [the compound co-treated with [Testosterone co-treated with Estradiol]] results in increased expression of KNL1 mRNA (PMID 32741896)
- [the compound co-treated with [Testosterone co-treated with Estradiol]] results in increased expression of KNSTRN mRNA (PMID 32741896)
- [the compound co-treated with [Testosterone co-treated with Estradiol]] results in increased expression of KRT20 mRNA (PMID 32741896)
- [the compound co-treated with [Testosterone co-treated with Estradiol]] results in increased expression of KRT36 mRNA (PMID 32741896)
- [the compound co-treated with [Testosterone co-treated with Estradiol]] results in increased expression of KRT7 mRNA (PMID 32741896)
- [the compound co-treated with [Testosterone co-treated with Estradiol]] results in increased expression of KRTAP16-5 mRNA (PMID 32741896)
- [the compound co-treated with [Testosterone co-treated with Estradiol]] results in increased expression of LACC1 mRNA (PMID 32741896)
- [the compound co-treated with [Testosterone co-treated with Estradiol]] results in increased expression of LAG3 mRNA (PMID 32741896)
- [the compound co-treated with [Testosterone co-treated with Estradiol]] results in increased expression of LAPTM5 mRNA (PMID 32741896)
- [the compound co-treated with [Testosterone co-treated with Estradiol]] results in increased expression of LAT2 mRNA (PMID 32741896)
- [the compound co-treated with [Testosterone co-treated with Estradiol]] results in increased expression of LBP mRNA (PMID 32741896)
- [the compound co-treated with [Testosterone co-treated with Estradiol]] results in increased expression of LCN2 mRNA (PMID 32741896)
- [the compound co-treated with [Testosterone co-treated with Estradiol]] results in increased expression of LCP2 mRNA (PMID 32741896)
- [the compound co-treated with [Testosterone co-treated with Estradiol]] results in decreased expression of LEPR mRNA (PMID 32741896)
- [the compound co-treated with [Testosterone co-treated with Estradiol]] results in increased expression of LGALS3BP mRNA (PMID 32741896)
- [the compound co-treated with [Testosterone co-treated with Estradiol]] results in increased expression of LGALS9 mRNA (PMID 32741896)
- [the compound co-treated with [Testosterone co-treated with Estradiol]] results in increased expression of LGI2 mRNA (PMID 32741896)
- Atrazine inhibits the reaction [[the compound co-treated with Progesterone] results in increased secretion of LHB protein] (PMID 15056801)
- Atrazine inhibits the reaction [the compound results in increased secretion of LHB protein] (PMID 10696778)
- Quercetin inhibits the reaction [the compound results in decreased secretion of LHB protein] (PMID 24316378)
- Raloxifene Hydrochloride inhibits the reaction [the compound results in increased secretion of LHB protein] (PMID 17398000)
- [the compound co-treated with [Testosterone co-treated with Estradiol]] results in increased expression of LHX8 mRNA (PMID 32741896)
- [the compound co-treated with [Testosterone co-treated with Estradiol]] results in increased expression of LILRA5 mRNA (PMID 32741896)
- [the compound co-treated with [Testosterone co-treated with Estradiol]] results in increased expression of LILRB3 mRNA (PMID 32741896)

Compound: estradiol 3-benzoate (MeSH C074283)
